dammara-20,24-diene biosynthesis

Organisms with evidence: Dryopteris crassirhizoma
Source: MetaCyc

Identifier: PWY-6095
Synonyms: tetracyclic triterpene hydrocarbon biosynthesis; dammara-18(28),21-diene biosynthesis
Pathway class: Triterpenoid Biosynthesis
Linked pathways: squalene -> presqualene diphosphate + NAD(P)H + H+ => squalene + NAD(P)+ + diphosphate
Expected taxonomic range: cellular organisms
Expected taxonomic range: cellular organisms
References: PMID 18154734, 18790509

Summary:
Several kinds of cyclic triterpene hydrocarbons are produced by ferns. The key enzyme that is responsible for the biosynthesis of triterpenes are squalene synthases. Dryopteris crassirhizoma, leaflets shows the presence of dammara-20,24-dien (DCD). The enzyme squalene cyclase (SC) that produces this product has been cloned and the DCD represents the first SC that produces a tetracyclic triterpene hydrocarbon [PMID 18790509].

Reaction steps:
1. squalene => dammara-20,24-dien (EC 5.4.99.37; RXN-9895)
   enzyme: dammaradiene synthase [Dryopteris crassirhizoma], encoded by DCD (B3Y522)

Genes (1): DCD
